Caption: Complex domain arrangement and mechanism of the ChpA autokinase. (A) Domain arrangements of ChpA and CheA1. Hpt, Histidine-containing phosphotransfer domain; Tpt, Threonine-containing phosphotransfer domain; Spt, Serine-containing phosphotransfer domain; REC, response regulator receiver domain. (Based on data from references and .) (B) The proposed mechanism of phosphoryl group flow in the Chp pathway. Black arrows represent findings based on biochemical and genetic data; green arrows indicate findings based on genetics only. (Based on data from reference .)
Paper: Pseudomonas aeruginosa as a Model To Study Chemosensory Pathway Signaling. Miguel A. Matilla, et al. Microbiol Mol Biol Rev. 2021 Mar;85(1):e00151-20. PMC7849354, F8
Pathway figure: Pseudomonas aeruginosa as a Model To Study Chemosensory Pathway Signaling
